Reaction: NADP+ + sn-Glycerol 3-phosphate <-> Glycerone phosphate + H+ + NADPH (SABIO-RK)

Archaeoglobus fulgidus: glucose-6-phosphate dehydrogenase (EC 1.1.1.49), gpsA (O29390). Source: Structural and functional analysis of the gpsA gene product of Archaeoglobus fulgidus: a glycerol-3-phosphate dehydrogenase with an unusual NADP+ preference (PMID 15557260).
  Glycerone phosphate + NADPH + H+ => sn-Glycerol 3-phosphate + NADP+; recombinant; pH 6.6, 70 °C; concentration(Glycerone phosphate) 0.001 M, concentration(NADPH) 0.00015 M, Km(Glycerone phosphate) 0.001 M, Km(NADPH) 4e-05 M, concentration(unknown compound) 1.667e-07 to 8.334e-07 katal l^-1, Vmax 0.0007333 mol s^-1 g^-1
  H+ + NADPH + Glycerone phosphate => sn-Glycerol 3-phosphate + NADP+; rate law Product inhibition; recombinant; pH 6.6, 70 °C; concentration(NADPH) 0.0001 M, concentration(Glycerone phosphate) 0.0002 to 0.00075 M, concentration(sn-Glycerol 3-phosphate) 0 to 0.015 M, concentration(unknown compound) 1.667e-07 to 8.334e-07 katal l^-1, Ki(sn-Glycerol 3-phosphate) 0.017 M
  Glycerone phosphate + NADPH + H+ => sn-Glycerol 3-phosphate + NADP+; rate law Product inhibition; recombinant; pH 6.6, 70 °C; concentration(Glycerone phosphate) 0.002 M, concentration(NADP+) 0 to 0.0001 M, concentration(NADPH) 2e-05 to 5e-05 M, concentration(unknown compound) 1.667e-07 to 8.334e-07 katal l^-1, Ki(NADP+) 5e-06 M
  sn-Glycerol 3-phosphate + NADP+ => H+ + NADPH + Glycerone phosphate; recombinant; pH 9, 70 °C; concentration(unknown compound) 1.667e-06 to 8.334e-06 katal l^-1, concentration(sn-Glycerol 3-phosphate) 0.002 M, concentration(NADP+) 0.005 M, Km(NADP+) 0.0008 M, Km(sn-Glycerol 3-phosphate) 0.0001 M, Vmax 6.667e-05 mol s^-1 g^-1
  sn-Glycerol 3-phosphate + NADP+ => NADPH + H+ + Glycerone phosphate; rate law Product inhibition; recombinant; pH 9, 70 °C; concentration(Glycerone phosphate) 0 to 0.0005 M, concentration(NADP+) 0.002 M, Ki(Glycerone phosphate) 0.0001 M, concentration(sn-Glycerol 3-phosphate) 0.0005 to 0.002 M, concentration(unknown compound) 1.667e-06 to 8.334e-06 katal l^-1
Homo sapiens: glycerol-3-phosphate dehydrogenase (NAD+) (EC 1.1.1.8), GPD1 (P21695). Source: Molecular cloning, sequencing and expression of a cDNA encoding a human liver NAD-dependent alpha-glycerol-3-phosphate dehydrogenase (PMID 7772607).
  sn-Glycerol 3-phosphate + NADP+ => H+ + Glycerone phosphate + NADPH; tissue liver; recombinant; pH 9.5, 22 °C; Km(NADP+) 1.07 M, concentration(sn-Glycerol 3-phosphate) 0.001 M
Macaca fuscata: trans-1,2-dihydrobenzene-1,2-diol dehydrogenase (EC 1.3.1.20), DHDH (Q7JK39). Source: Dimeric dihydrodiol dehydrogenase in monkey kidney. Substrate specificity, stereospecificity of hydrogen transfer, and distribution (PMID 2697716).
  H+ + Glycerone phosphate + NADPH => NADP+ + sn-Glycerol 3-phosphate; tissue kidney; pH 7.4, 25 °C; kcat 4.3 s^-1, kcat/Km(Glycerone phosphate) 860 M^-1 s^-1, concentration(NADPH) 0.0001 M, Km(Glycerone phosphate) 0.005 M